Organism: Canis lupus familiaris
Source: PhosphoSitePlus regulatory sites

Modified sites with a known effect (1):
- S16 phosphorylation: RSAIRRAsTIEMPQQ | domain Phospholamban | function: molecular association, regulation | protein binding: SERCA2 (disrupted) | PMID 17548345

Protein: PLN (phospholamban)
Protein type: Inhibitor; Membrane protein, integral
UniProt: P61012
